Target: UBE4A
Organism: Homo sapiens
Identifier: Q14139
Protein name: Ubiquitin conjugation factor E4 A

Regulation collected from pathway and interaction resources:
BIRC6+RPS27A complex activates UBE4A [SIGNOR; PMID 34199813]
BIRC6+UBA52 complex activates UBE4A [SIGNOR; PMID 34199813]
BIRC6+UBB complex activates UBE4A [SIGNOR; PMID 34199813]
BIRC6+UBC complex activates UBE4A [SIGNOR; PMID 34199813]
RPS27A+UBE2A complex activates UBE4A [SIGNOR; PMID 34199813]
RPS27A+UBE2B complex activates UBE4A [SIGNOR; PMID 34199813]
RPS27A+UBE2C complex activates UBE4A [SIGNOR; PMID 34199813]
RPS27A+UBE2D1 complex activates UBE4A [SIGNOR; PMID 34199813]
RPS27A+UBE2D2 complex activates UBE4A [SIGNOR; PMID 34199813]
RPS27A+UBE2D3 complex activates UBE4A [SIGNOR; PMID 34199813]
RPS27A+UBE2D4 complex activates UBE4A [SIGNOR; PMID 34199813]
RPS27A+UBE2E1 complex activates UBE4A [SIGNOR; PMID 34199813]
RPS27A+UBE2E2 complex activates UBE4A [SIGNOR; PMID 34199813]
RPS27A+UBE2E3 complex activates UBE4A [SIGNOR; PMID 34199813]
RPS27A+UBE2G1 complex activates UBE4A [SIGNOR; PMID 34199813]
RPS27A+UBE2G2 complex activates UBE4A [SIGNOR; PMID 34199813]
RPS27A+UBE2H complex activates UBE4A [SIGNOR; PMID 34199813]
RPS27A+UBE2I complex activates UBE4A [SIGNOR; PMID 34199813]
RPS27A+UBE2J1 complex activates UBE4A [SIGNOR; PMID 34199813]
RPS27A+UBE2J2 complex activates UBE4A [SIGNOR; PMID 34199813]
RPS27A+UBE2K complex activates UBE4A [SIGNOR; PMID 34199813]
RPS27A+UBE2L3 complex activates UBE4A [SIGNOR; PMID 34199813]
RPS27A+UBE2L5 complex activates UBE4A [SIGNOR; PMID 34199813]
RPS27A+UBE2L6 complex activates UBE4A [SIGNOR; PMID 34199813]
RPS27A+UBE2M complex activates UBE4A [SIGNOR; PMID 34199813]
RPS27A+UBE2N complex activates UBE4A [SIGNOR; PMID 34199813]
RPS27A+UBE2NL complex activates UBE4A [SIGNOR; PMID 34199813]
RPS27A+UBE2Q1 complex activates UBE4A [SIGNOR; PMID 34199813]
RPS27A+UBE2Q2 complex activates UBE4A [SIGNOR; PMID 34199813]
RPS27A+UBE2R2 complex activates UBE4A [SIGNOR; PMID 34199813]
RPS27A+UBE2S complex activates UBE4A [SIGNOR; PMID 34199813]
RPS27A+UBE2T complex activates UBE4A [SIGNOR; PMID 34199813]
RPS27A+UBE2U complex activates UBE4A [SIGNOR; PMID 34199813]
RPS27A+UBE2V1 complex activates UBE4A [SIGNOR; PMID 34199813]
RPS27A+UBE2V2 complex activates UBE4A [SIGNOR; PMID 34199813]
RPS27A+UBE2W complex activates UBE4A [SIGNOR; PMID 34199813]
RPS27A+UBE2Z complex activates UBE4A [SIGNOR; PMID 34199813]
UBA52+UBE2A complex activates UBE4A [SIGNOR; PMID 34199813]
UBA52+UBE2B complex activates UBE4A [SIGNOR; PMID 34199813]
UBA52+UBE2C complex activates UBE4A [SIGNOR; PMID 34199813]
UBA52+UBE2D1 complex activates UBE4A [SIGNOR; PMID 34199813]
UBA52+UBE2D2 complex activates UBE4A [SIGNOR; PMID 34199813]
UBA52+UBE2D3 complex activates UBE4A [SIGNOR; PMID 34199813]
UBA52+UBE2D4 complex activates UBE4A [SIGNOR; PMID 34199813]
UBA52+UBE2E1 complex activates UBE4A [SIGNOR; PMID 34199813]
UBA52+UBE2E2 complex activates UBE4A [SIGNOR; PMID 34199813]
UBA52+UBE2E3 complex activates UBE4A [SIGNOR; PMID 34199813]
UBA52+UBE2G1 complex activates UBE4A [SIGNOR; PMID 34199813]
UBA52+UBE2G2 complex activates UBE4A [SIGNOR; PMID 34199813]
UBA52+UBE2H complex activates UBE4A [SIGNOR; PMID 34199813]
UBA52+UBE2I complex activates UBE4A [SIGNOR; PMID 34199813]
UBA52+UBE2J1 complex activates UBE4A [SIGNOR; PMID 34199813]
UBA52+UBE2J2 complex activates UBE4A [SIGNOR; PMID 34199813]
UBA52+UBE2K complex activates UBE4A [SIGNOR; PMID 34199813]
UBA52+UBE2L3 complex activates UBE4A [SIGNOR; PMID 34199813]
UBA52+UBE2L5 complex activates UBE4A [SIGNOR; PMID 34199813]
UBA52+UBE2L6 complex activates UBE4A [SIGNOR; PMID 34199813]
UBA52+UBE2M complex activates UBE4A [SIGNOR; PMID 34199813]
UBA52+UBE2N complex activates UBE4A [SIGNOR; PMID 34199813]
UBA52+UBE2NL complex activates UBE4A [SIGNOR; PMID 34199813]
UBA52+UBE2Q1 complex activates UBE4A [SIGNOR; PMID 34199813]
UBA52+UBE2Q2 complex activates UBE4A [SIGNOR; PMID 34199813]
UBA52+UBE2R2 complex activates UBE4A [SIGNOR; PMID 34199813]
UBA52+UBE2S complex activates UBE4A [SIGNOR; PMID 34199813]
UBA52+UBE2T complex activates UBE4A [SIGNOR; PMID 34199813]
UBA52+UBE2U complex activates UBE4A [SIGNOR; PMID 34199813]
UBA52+UBE2V1 complex activates UBE4A [SIGNOR; PMID 34199813]
UBA52+UBE2V2 complex activates UBE4A [SIGNOR; PMID 34199813]
UBA52+UBE2W complex activates UBE4A [SIGNOR; PMID 34199813]
UBA52+UBE2Z complex activates UBE4A [SIGNOR; PMID 34199813]
UBB+UBE2A complex activates UBE4A [SIGNOR; PMID 34199813]
UBB+UBE2B complex activates UBE4A [SIGNOR; PMID 34199813]
UBB+UBE2C complex activates UBE4A [SIGNOR; PMID 34199813]
UBB+UBE2D1 complex activates UBE4A [SIGNOR; PMID 34199813]
UBB+UBE2D2 complex activates UBE4A [SIGNOR; PMID 34199813]
UBB+UBE2D3 complex activates UBE4A [SIGNOR; PMID 34199813]
UBB+UBE2D4 complex activates UBE4A [SIGNOR; PMID 34199813]
UBB+UBE2E1 complex activates UBE4A [SIGNOR; PMID 34199813]
UBB+UBE2E2 complex activates UBE4A [SIGNOR; PMID 34199813]
UBB+UBE2E3 complex activates UBE4A [SIGNOR; PMID 34199813]
UBB+UBE2G1 complex activates UBE4A [SIGNOR; PMID 34199813]
UBB+UBE2G2 complex activates UBE4A [SIGNOR; PMID 34199813]
UBB+UBE2H complex activates UBE4A [SIGNOR; PMID 34199813]
UBB+UBE2I complex activates UBE4A [SIGNOR; PMID 34199813]
UBB+UBE2J1 complex activates UBE4A [SIGNOR; PMID 34199813]
UBB+UBE2J2 complex activates UBE4A [SIGNOR; PMID 34199813]
UBB+UBE2K complex activates UBE4A [SIGNOR; PMID 34199813]
UBB+UBE2L3 complex activates UBE4A [SIGNOR; PMID 34199813]
UBB+UBE2L5 complex activates UBE4A [SIGNOR; PMID 34199813]
UBB+UBE2L6 complex activates UBE4A [SIGNOR; PMID 34199813]
UBB+UBE2M complex activates UBE4A [SIGNOR; PMID 34199813]
UBB+UBE2N complex activates UBE4A [SIGNOR; PMID 34199813]
UBB+UBE2NL complex activates UBE4A [SIGNOR; PMID 34199813]
UBB+UBE2Q1 complex activates UBE4A [SIGNOR; PMID 34199813]
UBB+UBE2Q2 complex activates UBE4A [SIGNOR; PMID 34199813]
UBB+UBE2R2 complex activates UBE4A [SIGNOR; PMID 34199813]
UBB+UBE2S complex activates UBE4A [SIGNOR; PMID 34199813]
UBB+UBE2T complex activates UBE4A [SIGNOR; PMID 34199813]
UBB+UBE2U complex activates UBE4A [SIGNOR; PMID 34199813]
UBB+UBE2V1 complex activates UBE4A [SIGNOR; PMID 34199813]
UBB+UBE2V2 complex activates UBE4A [SIGNOR; PMID 34199813]
UBB+UBE2W complex activates UBE4A [SIGNOR; PMID 34199813]
UBB+UBE2Z complex activates UBE4A [SIGNOR; PMID 34199813]
UBC+UBE2A complex activates UBE4A [SIGNOR; PMID 34199813]
UBC+UBE2B complex activates UBE4A [SIGNOR; PMID 34199813]
UBC+UBE2C complex activates UBE4A [SIGNOR; PMID 34199813]
UBC+UBE2D1 complex activates UBE4A [SIGNOR; PMID 34199813]
UBC+UBE2D2 complex activates UBE4A [SIGNOR; PMID 34199813]
UBC+UBE2D3 complex activates UBE4A [SIGNOR; PMID 34199813]
UBC+UBE2D4 complex activates UBE4A [SIGNOR; PMID 34199813]
UBC+UBE2E1 complex activates UBE4A [SIGNOR; PMID 34199813]
UBC+UBE2E2 complex activates UBE4A [SIGNOR; PMID 34199813]
UBC+UBE2E3 complex activates UBE4A [SIGNOR; PMID 34199813]
UBC+UBE2G1 complex activates UBE4A [SIGNOR; PMID 34199813]
UBC+UBE2G2 complex activates UBE4A [SIGNOR; PMID 34199813]
UBC+UBE2H complex activates UBE4A [SIGNOR; PMID 34199813]
UBC+UBE2I complex activates UBE4A [SIGNOR; PMID 34199813]
UBC+UBE2J1 complex activates UBE4A [SIGNOR; PMID 34199813]
UBC+UBE2J2 complex activates UBE4A [SIGNOR; PMID 34199813]
UBC+UBE2K complex activates UBE4A [SIGNOR; PMID 34199813]
UBC+UBE2L3 complex activates UBE4A [SIGNOR; PMID 34199813]
UBC+UBE2L5 complex activates UBE4A [SIGNOR; PMID 34199813]
UBC+UBE2L6 complex activates UBE4A [SIGNOR; PMID 34199813]
UBC+UBE2M complex activates UBE4A [SIGNOR; PMID 34199813]
UBC+UBE2N complex activates UBE4A [SIGNOR; PMID 34199813]
UBC+UBE2NL complex activates UBE4A [SIGNOR; PMID 34199813]
UBC+UBE2Q1 complex activates UBE4A [SIGNOR; PMID 34199813]
UBC+UBE2Q2 complex activates UBE4A [SIGNOR; PMID 34199813]
UBC+UBE2R2 complex activates UBE4A [SIGNOR; PMID 34199813]
UBC+UBE2S complex activates UBE4A [SIGNOR; PMID 34199813]
UBC+UBE2T complex activates UBE4A [SIGNOR; PMID 34199813]
UBC+UBE2U complex activates UBE4A [SIGNOR; PMID 34199813]
UBC+UBE2V1 complex activates UBE4A [SIGNOR; PMID 34199813]
UBC+UBE2V2 complex activates UBE4A [SIGNOR; PMID 34199813]
UBC+UBE2W complex activates UBE4A [SIGNOR; PMID 34199813]
UBC+UBE2Z complex activates UBE4A [SIGNOR; PMID 34199813]
Signalling regulators without a cited paper, each activates UBE4A: CASP6 [Wang]
AR (Androgen receptor) regulates transcription of UBE4A [HTRIdb; PMID 20610535]
Binding partners, no direction known: IP6K1 [HINT, HuRI, IntAct; PMID 33961781, 32296183]; UBE2D3 [BioGRID, HINT, Lit-BM-17, SPIKE; PMID 15611659, 19690564]; UBXN4 [HINT, IntAct; PMID 22119785, 33961781]

Intercellular roles and location: intracellular, transmembrane